Relations of Homo sapiens IFIT1B in Comparative Toxicogenomics Database, through Pathway Commons
Gene-to-gene relations here were derived automatically, often by joining two papers through a shared chemical. They need not mean that one gene acts on the other.

IFIT1B is affected by CGP 52608 [PMID 28238834]; aristolochic acid A [PMID 33212167]; benzo[a]pyrene [PMID 27901495]; permethrin [PMID 37047231].
IFIT1B is in a complex with RORA.